Type: protein
Organism: Homo sapiens

Curated causal relations that act on it:
- MYCT1 (Myc target protein 1) up-regulates the activity of [this protein] (indirect).
  Evidence (PMID 30283340; Homo sapiens): Herein, we observed that overexpression of MYCT1 induced apoptosis in HL-60 and KG-1a cells, and upregulated Bax, downregulated Bcl-2, and enhanced cleavage of [this protein] and -9. Similar proapoptotic role of MYCT1 was also found in the AML cell xenografts. These results suggest that MYCT1 affects AML cell apoptosis by modulating the endogenous apoptotic pathways.
- PAC-1 (chemical) up-regulates [this protein] by chemical activation.
  Evidence (Other; Homo sapiens; Selleck)
- Pac-1 (chemical) up-regulates the activity of [this protein] by chemical activation.
  Evidence (PMID 16936720; in vitro): Here we report the identification of a small molecule (PAC-1) that directly activates procaspase-3 to [this protein] in vitro and induces apoptosis in cancerous cells isolated from primary colon tumors in a manner directly proportional to the concentration of procaspase-3 inside these cells. W
- Apoptosome (complex: APAF1, CASP9, CYCS) up-regulates the activity of [this protein] by cleavage.
  Evidence (PMID 15657060; Homo sapiens): Following autoprocessing in the apoptosome, caspase-9 cleaves and activates [this protein].
  Evidence (PMID 9390557; Homo sapiens, HeLa cell): Activated caspase-9 in turn cleaves and activates [this protein]. Mutation of the active site of caspase-9 attenuated the activation of [this protein] and cellular apoptotic response in vivo, indicating that caspase-9 is the most upstream member of the apoptotic protease cascade.
- CASP8 (Caspase-8) up-regulates the activity of [this protein] by cleavage.
  Evidence (PMID 21295084; Homo sapiens): Triggering of the DISC leads to caspase-8 activation. Active caspase-8 cleaves [this protein] which, in type I cells, leads to cell death induction.
  Evidence (PMID 16964285; Homo sapiens, HEK-293 cell): Casp8 induces apoptosis by directly activating [this protein].
  Evidence (PMID 10988287; Mus musculus, MEF cell): The temporal pattern of caspase-8 cleavage is consistent with the possibility that it may function upstream of [this protein] during p53-dependent apoptosis.
- CASP9 (Caspase-9) up-regulates the activity of [this protein] by cleavage.
  Evidence (PMID 9390557; Homo sapiens, HeLa cell): Activated caspase-9 in turn cleaves and activates [this protein]. Mutation of the active site of caspase-9 attenuated the activation of [this protein] and cellular apoptotic response in vivo, indicating that caspase-9 is the most upstream member of the apoptotic protease cascade.
  Evidence (PMID 15657060; Homo sapiens): Following autoprocessing in the apoptosome, caspase-9 cleaves and activates [this protein].
- Caspase 8 complex (complex: CASP8) up-regulates the activity of [this protein] by cleavage.
  Evidence (PMID 21295084; Homo sapiens): Triggering of the DISC leads to caspase-8 activation. Active caspase-8 cleaves [this protein] which, in type I cells, leads to cell death induction.
  Evidence (PMID 10988287; Mus musculus, MEF cell): The temporal pattern of caspase-8 cleavage is consistent with the possibility that it may function upstream of [this protein] during p53-dependent apoptosis.
  Evidence (PMID 16964285; Homo sapiens, HEK-293 cell): Casp8 induces apoptosis by directly activating [this protein].
- Caspase 9 complex (complex: CASP9) up-regulates the activity of [this protein] by cleavage.
  Evidence (PMID 15657060; Homo sapiens): Following autoprocessing in the apoptosome, caspase-9 cleaves and activates [this protein].
  Evidence (PMID 9390557; Homo sapiens, HeLa cell): Activated caspase-9 in turn cleaves and activates [this protein]. Mutation of the active site of caspase-9 attenuated the activation of [this protein] and cellular apoptotic response in vivo, indicating that caspase-9 is the most upstream member of the apoptotic protease cascade.
- PPP2R5B (Serine/threonine-protein phosphatase 2A 56 kDa regulatory subunit beta isoform) up-regulates [this protein] by dephosphorylation at Ser150 (FRGDRCRsLTGKPKL).
  Evidence (PMID 15569672; Homo sapiens, neutrophil): Dephosphorylation of [this protein] at ser150 site by pp2a increased [this protein] activity,which was essential to trigger apoptosis in neutrophils.
- MAPKAPK2 (MAP kinase-activated protein kinase 2) up-regulates the activity of [this protein] by phosphorylation.
  Evidence (PMID 35554104; Homo sapiens): MK2 Phosphorylates [this protein], Facilitates Nuclear Translocation of Caspase 3, and Regulates Apoptosis. Over-expression of MK2 led to an increase in nuclear [this protein] activity.
- ING1 (Inhibitor of growth protein 1) increases the expression of [this protein] by transcriptional regulation (indirect).
  Evidence (PMID 15662138; Homo sapiens, U2-OS cell): Ectopic expression of p33ING1b could obviously upregulate p53, p21WAF1 and bax protein levels and activate [this protein] in taxol-treated U2OS cells. Taken together, our data demonstrate that p33ING1b enhances taxol-induced apoptosis through p53-dependent pathway in human osteosarcoma cells.
- STAT3 (Signal transducer and activator of transcription 3) increases the expression of [this protein] by transcriptional regulation (indirect).
  Evidence (PMID 25787076; Mus musculus): We determined that Stat3 activation increases [this protein] expression in C2C12 cells.
- BCR-ABL (fusion protein) down-regulates the activity of [this protein] (indirect).
  Evidence (PMID 11684015; Homo sapiens, 32D cell): BCR/ABL Tyrosine Kinase Enhances Expression of RAD51 by Stimulation of STAT5-Mediated Transactivation and Inhibition of [this protein]-Dependent Degradation 
- HSPB1 (Heat shock protein beta-1) down-regulates [this protein] (indirect).
  Evidence (PMID 10544189; Homo sapiens): Hsp27 overexpression delays poly(adp-ribose)polymerase cleavage and procaspase-3 activation.
- BIRC5 (Baculoviral IAP repeat-containing protein 5) down-regulates [this protein] by binding.
  Evidence (PMID 10587640; Homo sapiens): Use of a dominant-negative survivin mutant or antisense survivin complementary dna disrupts a supramolecular assembly of survivin, [this protein] and the cyclin-dependent-kinase inhibitor p21waf1/cip1 within centrosomes, and results in caspase-dependent cleavage of p21.
  Evidence (PMID 9850056; Homo sapiens): Survivin binds specifically to [this protein]. Survivin protected from apoptosis induced by overexpression of procaspase-3 and inhibited the processing of these zymogens into active caspases. Survivin, which is commonly expressed in human tumor cell lines, can bind the effector cell death proteases [this protein] in vitro and inhibits caspase activity
- BIRC6 (Dual E2 ubiquitin-conjugating enzyme/E3 ubiquitin-protein ligase BIRC6) down-regulates [this protein] by binding.
  Evidence (PMID 15200957; Homo sapiens): Bruce binds and thereby inhibits caspases, in particular effector [this protein].
- XIAP (E3 ubiquitin-protein ligase XIAP) down-regulates the activity of [this protein] by binding.
  Evidence (PMID 11583623; Homo sapiens): Xiap is an endogenous inhibitor of [this protein]
  Evidence (PMID 10548111; Homo sapiens): The linker region located adjacent to the bir2 domain also participates in the binding of xiap to the effector caspases (-3 and -7).
- MAPK14 (Mitogen-activated protein kinase 14) down-regulates [this protein] by phosphorylation at Ser150 (FRGDRCRsLTGKPKL).
  Evidence (PMID 14970175; Homo sapiens, neutrophil): Consequently, p38-mapk can directly phosphorylate and inhibit the activities of caspase-8 and [this protein] and thereby hinder neutrophil apoptosis, and, in so doing, regulate the inflammatory response.
- ANXA3 (Annexin A3) represses the expression of [this protein] by transcriptional regulation (indirect).
  Evidence (PMID 30998268; Homo sapiens, HCT-116 cell, SW-480 cell): ANXA3 depletion promoted cell apoptosis and upregulated c‐caspase 3 expression in HCT116/Ox and SW480/Ox cells with or without Ox, which is consistent with findings from a preliminary study by Yan et al
- RBM10 (RNA-binding protein 10) represses the expression of [this protein] by transcriptional regulation (indirect).
  Evidence (PMID 30403180; Homo sapiens): In this study, we report that RBM10 acts as a tumor suppressor in osteosarcoma via the inhibition of cell growth, cell migration and invasion and the induction of cell apoptosis by inhibiting Bcl-2, activating [this protein], and producing TNF-α. We also found that RBM10 overexpression significantly inhibited the expression of Bcl-2 and induced the expression of [this protein]
- RNF7 (RING-box protein 2) down-regulates the activity of [this protein] by ubiquitination.
  Evidence (PMID 23136067; Homo sapiens): SAG (Sensitive to Apoptosis Gene), also known as RBX2 (RING box protein 2), ROC2 (Regulator of Cullins 2), or RNF7 (RING Finger Protein 7), was originally cloned in our laboratory as a redox inducible antioxidant protein and later characterized as the second member of the RBX/ROC RING component of the SCF (SKP1-CUL-F-box Proteins) E3 ubiquitin ligase. by forming a complex with other components of the SCF E3 ligase, SAG promotes ubiquitination and degradation of a number of protein substrates, including c-JUN, DEPTOR, HIF-1α, IκBα, NF1, NOXA, p27, and procaspase-3, thus regulating various signaling pathways and biological processes.
- XIAP (E3 ubiquitin-protein ligase XIAP) destabilizes [this protein] by ubiquitination.
  Evidence (PMID 11447297; Homo sapiens): Xiap promotes the degradation of active-form [this protein], but not procaspase-3, in living cells. Both the association of XIAP with [this protein] and the RING finger domain of XIAP were essential for ubiquitination. XIAP promotes the degradation of [this protein], which enhances its anti-apoptotic effect.

Regulated entity: CASP3
Identifier: P42574
Protein name: Caspase-3